MNXR196519: mannose isomerase

Reaction: aldehydo-D-mannose (MNXM1105806) = keto-D-fructose (MNXM1363863)
Mass and charge balanced.
Compounds:
- aldehydo-D-mannose (MNXM1105806; chebi:37675), C6H12O6, charge 0, SMILES O=C[C@@H](O)[C@@H](O)[C@H](O)[C@H](O)CO
- keto-D-fructose (MNXM1363863; chebi:48095), C6H12O6, charge 0, SMILES O=C(CO)[C@@H](O)[C@H](O)[C@H](O)CO
EC numbers: 5.3.1.7 (mannose isomerase)

The same reaction in each source database:
- MetaCyc MANNOSE-ISOMERASE-RXN: aldehydo-D-mannose <=> keto-D-fructose
